SJ 000311413
Rattus norvegicus, Comparative Toxicogenomics Database, MeSH C570013

Effects on cell and tissue processes:
- SJ 000311413 inhibits the reaction [Triiodothyronine results in increased regulation of DNA-binding transcription factor activity], in Pituitary Gland, Cell Line, Tumor (PMID 21815645)
